Reaction: Phosphoenolpyruvate + Dihydroxyacetone <-> Glycerone phosphate + Pyruvate (SABIO-RK)

Escherichia coli: phosphoenolpyruvate---glycerone phosphotransferase (EC 2.7.1.121), dhaM (P37349), dhaK (P76015), dhaL (P76014). Source: Phosphoenolpyruvate- and ATP-dependent dihydroxyacetone kinases: covalent substrate-binding and kinetic mechanism (PMID 15476397).
  - Dihydroxyacetone + Phosphoenolpyruvate => Glycerone phosphate + Pyruvate; cofactor DhaM; pH 7.5, 30 °C; concentration(Phosphoenolpyruvate) 0.001 M, concentration(DhaM) 0 to 5e-07 M, Km(DhaM) 1.2e-08 M, concentration(unknown compound) 3e-07 M
Escherichia coli: phosphoenolpyruvate---glycerone phosphotransferase (EC 2.7.1.121), dhaL (P76014), dhaK (P76015), dhaM (P37349). Source: Phosphoenolpyruvate- and ATP-dependent dihydroxyacetone kinases: covalent substrate-binding and kinetic mechanism (PMID 15476397).
  - Phosphoenolpyruvate + Dihydroxyacetone => Glycerone phosphate + Pyruvate; cofactor DhaL; pH 7.5, 30 °C; concentration(Phosphoenolpyruvate) 0.001 M, Km(DhaL) 1.5e-07 M, concentration(DhaL) 0 to 5e-07 M, concentration(unknown compound) 3e-07 M
Escherichia coli: phosphoenolpyruvate---glycerone phosphotransferase (EC 2.7.1.121), dhaK (P76015), dhaL (P76014), dhaM (P37349). Source: Phosphoenolpyruvate- and ATP-dependent dihydroxyacetone kinases: covalent substrate-binding and kinetic mechanism (PMID 15476397).
  - Phosphoenolpyruvate + Dihydroxyacetone => Pyruvate + Glycerone phosphate; pH 7.5, 30 °C; concentration(unknown compound) 5e-07 M, concentration(Dihydroxyacetone) 0 to 0.0004 M, concentration(unknown compound) 1.7e-07 M, concentration(Phosphoenolpyruvate) 0.001 M, kcat 4.833 s^-1
  - Phosphoenolpyruvate + Dihydroxyacetone => Pyruvate + Glycerone phosphate; inhibited by Glyceraldehyde
  - Phosphoenolpyruvate + Dihydroxyacetone => Pyruvate + Glycerone phosphate; inhibited by 1-Chloro-3-hydroxyacetone